# Pecam1
Organism: Mus musculus
Protein name: Platelet endothelial cell adhesion molecule

Ligands in cell-cell communication lists:
1. Efnb2 (Ephrin-B2): listed by Baccin 2020, Cain 2020, LIANA mouse consensus, NicheNet v1, OmniPath ligrecextra, Skelly 2018; predicted; membrane ligand; curators' verdict: irrelevant; PMID 16357318
2. Pecam1 (Platelet endothelial cell adhesion molecule): listed by Baccin 2020, CellChatDB v2, ConnectomeDB2025, NicheNet v1; PECAM1 signalling; cell-cell contact; KEGG: mmu04514; inferred from the human pair; membrane ligand; curators' verdict: correct; PMID 8702505
3. Cd38 (ADP-ribosyl cyclase/cyclic ADP-ribose hydrolase 1): listed by Baccin 2020, ConnectomeDB2025, LIANA mouse consensus; inferred from the human pair; membrane ligand; curators' verdict: correct; PMID 26407101, 23308177
4. Cd177 (CD177 antigen): listed by ConnectomeDB2025, LIANA mouse consensus; inferred from the human pair; PMID 20194726
5. Mmp2 (72 kDa type IV collagenase): listed by ConnectomeDB2025, LIANA mouse consensus; inferred from the human pair; PMID 30793207
6. Itgav+Itgb3: listed by Baccin 2020; membrane ligand; curators' verdict: correct; PMID 7542249
7. Lgals3 (Galectin-3): listed by ConnectomeDB2025; inferred from the human pair; PMID 28364041